VHT1 (SGD:S000003297)
Organism: Saccharomyces cerevisiae S288C
Type: Gene Ontology causal activity model

Annotated activities:
- VHT1 has biotin transmembrane transporter activity [direct assay: PMID 10373489]
- VHT1 acts in biotin transport [direct assay: PMID 10373489]
Other statements:
- VHT1 (located in cell periphery) [high throughput direct assay: PMID 26928762]
- VHT1 (located in plasma membrane) [direct assay: PMID 10373489]